Protein: Glp1r (glucagon-like peptide 1 receptor)
Species: Rattus norvegicus
Database: PhosphoSitePlus regulatory sites
Protein type: GPCR, family 2; Membrane protein, integral; Membrane protein, multi-pass; Receptor, GPCR
UniProt: P32301

Modified sites with a known effect (9):
- S416 phosphorylation: VQMEFRKsWERWRLE | function: molecular association, regulation; intracellular localization | process: cell growth, induced | protein binding: KPNA2 (disrupted) | PMID 32010959
- S431 phosphorylation: RLNIQRDsSMKPLKC | function: receptor desensitization, altered | PMID 8702711
- S432 phosphorylation: LNIQRDSsMKPLKCP | function: receptor desensitization, altered | PMID 8702711
- S441 phosphorylation: KPLKCPTsSVSSGAT | function: receptor desensitization, altered | PMID 8702711
- S442 phosphorylation: PLKCPTSsVSSGATV | function: receptor desensitization, altered | PMID 8702711
- S444 phosphorylation: KCPTSSVsSGATVGS | function: receptor desensitization, altered | PMID 8702711
- S445 phosphorylation: CPTSSVSsGATVGSS | function: receptor desensitization, altered | PMID 8702711
- S451 phosphorylation: SSGATVGsSVYAATC | function: receptor desensitization, altered | PMID 8702711
- S452 phosphorylation: SGATVGSsVYAATCQ | function: receptor desensitization, altered | PMID 8702711
